ddx3xa Governs Cardiac Morphogenesis Through Wnt/Beta-Catenin Signaling
Ddx3xa mutations drive cardiac defects in a zebrafish model via dysregulation of wnt/β-catenin signaling. Yu Chen, et al. Front Mol Biosci. 2025 Nov 27;12(NA). PMC12696674, F10

ddx3xa Governs Cardiac Morphogenesis Through Wnt/β-Catenin Signaling. Schematic diagram illustrating the mechanistic role of ddx3xa in zebrafish cardiac development. CRISPR/Cas9-mediated ddx3xa knockout results in developmental defects including developmental delay, trunk malformations, and cardiac abnormalities characterized by pericardial edema and impaired looping. Transcriptomic profiling of ddx3xa −/− mutants at 72 hpf identifies dysregulation of key cardiac developmental genes (bmp4, actn2b, tbx5, nppb) and reveals hyperactivation of the Wnt/β-catenin pathway. Mechanistically, ddx3xa deficiency upregulates the transcription factor Tcf/Lef1, leading to aberrant expression of its downstream targets bmp4 and tbx5. Pharmacological inhibition of Wnt signaling with IWR-1 normalizes the expression of these cardiac genes and partially rescues the morphological defects. This work establishes ddx3xa as a critical regulator of cardiac development through modulation of the Wnt/β-catenin pathway, providing novel mechanistic insights into the cardiac comorbidities of DDX3X syndrome and highlighting the therapeutic potential of Wnt pathway modulation

Text mining of the figure suggests these Danio rerio genes: ddx3xa, lef1, bmp4, actn2b, nppb
Text mining of the figure suggests these Homo sapiens genes: LEF1, BMP4, TBX5, NPPB
